Automatic matches of the figure's words to Homo sapiens gene names (unchecked): TNF, TGFA, FUSE, MMP2, LALL

Caption: Signaling events in the fibrotic and stellate cell activation pathway at (A) 32, (B) 35, (C) 39 and (D) 46 days post infection in infected PZQ (Sm_PZQ) treated mice. Increasing expression in infected mice relative to uninfected mice is indicated by deeper blue shading. Decreased expression is shown in dark red. Non-expression and non-differential expression is indicated by a lack of shading.
Paper: Effect of praziquantel on the differential expression of mouse hepatic genes and parasite ATP binding cassette transporter gene family members during Schistosoma mansoni infection. Melissa C. Sanchez, et al. PLoS Negl Trop Dis. 2017 Jun;11(6):e0005691. PMC5501684, F7
Pathway figure: Effect of praziquantel on the differential expression of mouse hepatic genes and parasite ATP binding cassette transporter gene family members during Schistosoma mansoni infection
